Relations of Homo sapiens 3'-ketolactose in Recon X, through Pathway Commons
Pathway Commons derived these pairs by rule from the database's reactions. Any PMIDs belong to those reactions, and may not test the pair.

3'-ketolactose is produced from 3-keto-beta-D-galactose [PMID 3109378]; D-glucopyranose [PMID 3109378].
3'-ketolactose is used to produce 3-keto-beta-D-galactose [PMID 3109378]; D-glucopyranose [PMID 3109378].